Folate Metabolism in Blattabacterium cuenoti
Subsystem of González-Domenech2012_MetabolicNetwork_iCG238 (BioModels MODEL1110130000), a genome-scale metabolic model of Blattabacterium cuenoti. It holds 5 reactions and 6 genes.

- Glycolaldehyde_C2H4O2 + H2O_H2O + Nicotinamide adenine dinucleotide_C21H26N7O14P2 → Glycolate_C2H3O3 + 2 H+_H + Nicotinamide adenine dinucleotide - reduced_C21H27N7O14P2 in the cytosol. Glycolaldehyde dehydrogenase (EC 1.2.1.21), no gene assigned.
- 5,10-Methylenetetrahydrofolate + Nicotinamide adenine dinucleotide phosphate_C21H25N7O17P3 ⇌ H+_H + 5,10-Methenyltetrahydrofolate + Nicotinamide adenine dinucleotide phosphate - reduced_C21H26N7O17P3 in the cytosol. methylenetetrahydrofolate dehydrogenase (NADP) (EC 1.5.1.5), encoded by BLBBGE_442.
- H+_H + 5,10-Methylenetetrahydrofolate + Nicotinamide adenine dinucleotide - reduced_C21H27N7O14P2 ⇌ 5-Methyltetrahydrofolate + Nicotinamide adenine dinucleotide_C21H26N7O14P2 in the cytosol. _5,10-methylenetetrahydrofolate reductase (NADH) (EC 1.5.1.20), encoded by BLBBGE_445.
- H2O_H2O + 5,10-Methenyltetrahydrofolate ⇌ 10-Formyltetrahydrofolate in the cytosol. methenyltetrahydrofolate cyclohydrolase (EC 3.5.4.9), encoded by BLBBGE_442.
- Glycine_C2H5NO2 + Nicotinamide adenine dinucleotide_C21H26N7O14P2 + 5,6,7,8-Tetrahydrofolate ⇌ CO2_CO2 + 5,10-Methylenetetrahydrofolate + Nicotinamide adenine dinucleotide - reduced_C21H27N7O14P2 + Ammonium_H4N in the cytosol. Glycine Cleavage System (EC 1.4.4.2, 1.8.1.4, 2.1.2.10), encoded by (BLBBGE_147) and (BLBBGE_616) and (BLBBGE_188) and (BLBBGE_418).

Genes: BLBBGE_147, BLBBGE_616, BLBBGE_188, BLBBGE_418, BLBBGE_442, BLBBGE_445